Fatty acid methyl ester
KEGG compound C03395

[Properties]
Formula: C2H3O2R

[Reactions]
S-Adenosyl-L-methionine + Fatty acid <=> S-Adenosyl-L-homocysteine + Fatty acid methyl ester (R01349, EC 2.1.1.15)

[Comment]
Generic compound in reaction hierarchy

[Cross-references]
PubChem: 6226
ChEBI: 4986
